Relations of Homo sapiens PINK1 in PhosphoSitePlus, through Pathway Commons

PINK1 changes the state of MFN2 [PMID 19432818, 27251275, 34275172, 35646911, 37498743].
PINK1 controls phosphorylation of AJUBA [PMID 20068231, 21712546, 25159151, 34706234]; BCL2L1 [PMID 12633850, 17369848, 18794113, 18974096, 19574224, 20363734 and 10 more]; EEF1A1 [PMID 21712546, 24719451, 25159151, 27251275, 27281782, 33354788]; LETM1 [PMID 29123128]; MFN2 [PMID 27251275, 34275172, 35646911, 37498743]; NEDD8 [PMID 22617229, 24719451, 27251275, 34642328]; PRKN [PMID 22724072, 23256036, 23754282, 23953109, 24647965, 24660806 and 24 more]; RHOT1 [PMID 22078885, 22396657, 24671417, 35455950]; RPS27A [PMID 19651622, 22617229, 23186163, 23684622, 23737553, 24660806 and 27 more]; TUFM [PMID 33113344]; UBA52 [PMID 19651622, 22617229, 23186163, 23684622, 23737553, 24660806 and 30 more]; UBB [PMID 19651622, 22617229, 23186163, 23684622, 23737553, 24660806 and 27 more]; UBC [PMID 19651622, 22617229, 23186163, 23684622, 23737553, 24660806 and 27 more]; ZNF746 [PMID 23186163, 27251275, 28122242].
PINK1 has its phosphorylation controlled by MARK2 [PMID 22238344]; PRKAA2 [PMID 22910362, 23754282, 24189060, 25527497, 27302064, 29284690 and 1 more].